Smtn (MGI:MGI:1354727)
GO-CAM causal activity model. Organism: Mus musculus.

Annotated activities:
- Smtn has actin binding [author statement supported by traceable reference: PMID 18678771]
- Smtn acts causally upstream of or within negative regulation of systemic arterial blood pressure [mutant phenotype: PMID 18678771]
- Smtn acts causally upstream of or within positive regulation of cardiac muscle contraction (occurs in femoral artery) [mutant phenotype: PMID 18678771]